MNXR119330: succinate dehydrogenase

Reaction: caldariellaquinone + succinate = caldariellaquinol + fumarate
Mass and charge balanced.
Compounds:
- caldariellaquinone (MNXM10865; chebi:73387), C39H66O2S2, charge 0, SMILES CSC1=C(CCC(C)CCCC(C)CCCC(C)CCCC(C)CCCC(C)CCCC(C)C)C(=O)C2=C(C=CS2)C1=O
- succinate (MNXM25; chebi:30031), C4H4O4, charge -2, SMILES O=C([O-])CCC(=O)[O-]
- caldariellaquinol (MNXM146126; chebi:73388), C39H68O2S2, charge 0, SMILES CSC1=C(CCC(C)CCCC(C)CCCC(C)CCCC(C)CCCC(C)CCCC(C)C)C(O)=C2SC=CC2=C1O
- fumarate (MNXM737340; chebi:29806), C4H2O4, charge -2, SMILES O=C([O-])/C=C/C(=O)[O-]
EC numbers: 1.3.5.1 (succinate dehydrogenase)

The same reaction in each source database:
- MetaCyc RXN-15378: caldariellaquinone + succinate => caldariellaquinol + fumarate
- ModelSEED rxn46068: Succinate + caldariellaquinone = Fumarate + Caldariellaquinol
